Curated chemical-gene interactions, Comparative Toxicogenomics Database
Organism: Danio rerio

The compound results in increased expression of mRNA:
- hsp70l, prdx1, slc16a9a (PMID 17961207)
- txna (PMID 31310794)

Compound: 4-chloroaniline (MeSH C004658)
